Organism: Homo sapiens

Regulation collected from pathway and interaction resources:
NR3C1 (Glucocorticoid receptor) activates [this gene product] [HPRD, Lit-BM-17, SignaLink3; PMID 11154266, 16131566, 11326543, 23331499]
MAPK3 (Mitogen-activated protein kinase 3) inhibits [this gene product] [PhosphoSite, SIGNOR; PMID 24206662, 22798426]
TRIM24 (Transcription intermediary factor 1-alpha) acts on [this gene product] [BioGRID, HINT, HPRD, PhosphoPoint; PMID 11518808, 9115274]
CREB1 (Cyclic AMP-responsive element-binding protein 1) activates [this gene product] [SPIKE; PMID 20864035]
CSNK2A1 (Casein kinase II subunit alpha) acts on [this gene product] [PhosphoSite; PMID 29127314]
CYP11B1 complex acts on [this gene product] [CellChatDB, CellPhoneDB; PMID 28116713]
CYP11B2 complex acts on [this gene product] [CellChatDB, CellPhoneDB; PMID 28116713]
GRK5 (G protein-coupled receptor kinase 5) inhibits [this gene product] [SIGNOR; PMID 32326036]
MAPK1 (Mitogen-activated protein kinase 1) inhibits [this gene product] [PhosphoSite, SIGNOR; PMID 22798426]
PIAS3 (E3 SUMO-protein ligase PIAS3) inhibits [this gene product] [HPRD, Wang; PMID 15171715]
ULK1 (Serine/threonine-protein kinase ULK1) acts on [this gene product] [PhosphoSite, REACH; PMID 30021155]
Signalling regulators without a cited paper, each inhibits [this gene product]: CD209 [Wang]
Signalling regulators without a cited paper, each acts on [this gene product]: CYP21A2 [CellChatDB, CellPhoneDB]
Signalling regulators without a cited paper, each activates [this gene product]: LBR, SUCLA2 [Wang]
AR (Androgen receptor) regulates transcription of [this gene product] [HTRIdb; PMID 20610535]
FOXP3 (Forkhead box protein P3) regulates transcription of [this gene product] [HTRIdb; PMID 20554955]
SP1 (Transcription factor Sp1) induces transcription of [this gene product] [ExTRI, NTNU.Curated, RegNetwork, TRED, DoRothEA confidence D; PMID 8961265]
hsa-miR-301b targets the mRNA of [this gene product] [miRTarBase; PMID 27197190, 33063403, 33542733]
hsa-miR-1204 targets the mRNA of [this gene product] [miRTarBase; PMID 32280303]
hsa-miR-124-3p targets the mRNA of [this gene product] [miRTarBase; PMID 19944075]
hsa-miR-135a targets the mRNA of [this gene product] [miRTarBase; PMID 19944075]
hsa-miR-4260 targets the mRNA of [this gene product] [miRTarBase; PMID 32338183]
4507 inhibits [this gene product] [SIGNOR; PMID 18250364]
Small molecules without a cited paper, each acts on [this gene product]: 5743, 5755 [CancerDrugsDB]
Phosphorylation at Ser111 by CSNK2A1 [PhosphoSite]
Phosphorylation at Ser196 by MAPK3 [PhosphoSite, SIGNOR; PMID 22798426]; MAPK1 [PhosphoSite, SIGNOR; PMID 22798426]
Phosphorylation at Ser227 by MAPK3 [PhosphoSite, SIGNOR; PMID 22798426]; MAPK1 [PhosphoSite, SIGNOR; PMID 22798426]
Phosphorylation at Ser238 by MAPK3 [PhosphoSite, SIGNOR; PMID 22798426]; MAPK1 [PhosphoSite, SIGNOR; PMID 22798426]
Phosphorylation at Ser263 by MAPK3 [PhosphoSite, SIGNOR; PMID 22798426]; MAPK1 [PhosphoSite, SIGNOR; PMID 22798426]
Phosphorylation at Ser287 by MAPK3 [PhosphoSite, SIGNOR; PMID 22798426]; MAPK1 [PhosphoSite, SIGNOR; PMID 22798426]
Phosphorylation at Ser361 by MAPK3 [PhosphoSite, SIGNOR; PMID 22798426]; MAPK1 [PhosphoSite, SIGNOR; PMID 22798426]
Phosphorylation at Ser459 by CSNK2A1 [PhosphoSite]
Phosphorylation at Ser843 by ULK1 [PhosphoSite, REACH; PMID 30021155]
Binding partners, no direction known: ATP1B4 [KEGG]; FXYD4 [KEGG]; GNL3 [KEGG]; HSPA4 [HPRD, SPIKE; PMID 9392437, 16713569]; KRAS [KEGG]; NCOA1 [HINT, LMPID, Lit-BM-17; PMID 16061183, 26602186, 27897427, 29474466, 30596500, 11078741, 9192902, 9482670, 10935545, 15604093]

Intercellular roles and location: intracellular, receptor
SignaLink pathways: Nuclear hormone receptor

Target: NR3C2
Identifier: P08235
Protein name: Mineralocorticoid receptor